Caption: A. Each reaction in the network is linked to a protein and encoding gene through the gene-protein-reaction (GPR) relationship. Because each reaction in the network corresponds to a column in the stoichiometric matrix, simply removing the column association with a particular reaction can simulate gene knockouts. Thus, multiple KO simulations can be performed. For example, it is easy to delete every pairwise combination of 136 central carbon metabolic E. coli genes to find double gene knockouts that are essential for survival of the bacteria.B. The simplicity of altering inputs to change cellular growth environments and removing genes in silico allows one to perform simulations in millions of experimental conditions quickly. Even on a modest laptop computer a single FBA calculation runs in a fraction of a second, thus simulating the effect of all gene knockouts in E. coli central metabolism can be run in less than 10 seconds.C. Incorrect model predictions are an opportunity for biological discovery because they highlight where knowledge is missing. Targeted experiments can be performed to discover new content that can then be added back to a model to improve its predictive accuracy. Missing model content can be discovered using automated approaches known as ‘gap-filling’ () that query a universal database of potential reactions to restore in silico growth to a model.D. Gap-filling approaches have been used to discover new metabolic reactions in several organisms. E. coli: Two new functions for two classical glycolytic enzymes phosphofructokinase (PFK) and fructose-bisphosphate aldolase (FBA) were discovered (red) (). Human: Gluconokinase (EC 2.7.1.12) activity was discovered based on the known presence of the metabolite 6-phosphogluconolactonate in the human reconstruction () (red). Yeast: Automated model refinement suggested modifications in the NAD biosynthesis pathway. Experiments demonstrated that a parallel pathway from aspartate thought to exist in yeast was not present ().E. False positive predictions can be reconciled by adding regulatory rules derived from high throughput data (), for example, a recent study was able to reconcile 2,442 false model predictions from the E. coli GEM by updating the function of just 12 genes (). Additionally, a false positive growth inconsistency in the metabolic model of S. Typhimurium was reconciled by updating regulatory rules for the iclR gene product’s transcriptional repression of aceA encoding isocitrate lyase. Transcriptional repression can also often be relieved via adaptive laboratory evolution. Such evolution drives experimental phenotypes to achieve model predictions. Several experimental studies have shown that an organism can evolve to achieve model-predicted optimal growth state ().
Paper: Using Genome-Scale Models to Predict Biological Capabilities. Edward J. O’Brien, et al. Cell. ;161(5):971-987. PMC4451052, F3
Pathway figure: Using Genome-Scale Models to Predict Biological Capabilities.
